8-hydroxybergapten (cpd28801) in ModelSEED biochemistry

formula C12H8O5, charge 0, mass 232.192

Formed in:
- 5,8-dihydroxypsoralen <=> Demethylated-methyl-acceptors + 8-hydroxybergapten (rxn28482)
- Bergapten <=> 8-hydroxybergapten (rxn28484)
Consumed in:
- S-Adenosyl-L-methionine + 8-hydroxybergapten <=> S-Adenosyl-homocysteine + H+ + Isopimpinellin (rxn28483)